DDB1-2 (XPE) (xeroderma pigmentosum complementation group E)
Signalling relations curated in SPIKE. Organism: Homo sapiens.
This is a heterodimer complex composed of a large and a small subunit. It functions in nucleotide-excision repair. Its defective activity causes the repair defect in the patients with xeroderma pigmentosum complementation group E (XPE). However, it remains for mutation analysis to demonstrate whether the defect in XPE patients is in the gene encoding the large or small subunit. 

Complex with members: DDB1, DDB2
Upstream: 6-4PPs activates (+) DDB1-2 (XPE) by physical interaction, acting on DDB1 [Fitch 2003, PMID 12944386]
Upstream: PD activates (+) DDB1-2 (XPE) by physical interaction, acting on DDB1 [Fitch 2003, PMID 12944386]
Upstream: DNA helix distortion activates (+) DDB1-2 (XPE) by physical interaction, acting on DDB1 [Auclair 2009, PMID 19440044]
Downstream: DDB1-2 (XPE) activates (+) XPC by physical interaction [Fitch 2003, PMID 12944386]
Interacts with: XPC-HRAD23B (Y2H) [PMID 15882621]